AMP biosynthesis via salvage pathway in Lawsonia intracellularis (strain PHE/MN1-00)

Class: Purine metabolism

Sub-pathway: AMP from ADP
Step 1 of 1: Adenylate kinase, gene adk (LI0317), UniProt Q1MRK3, EC 2.7.4.3
  AMP + ATP = 2 ADP [RHEA:12973]
  Location: Cytoplasm
  Evidence for the pathway: by sequence model
